Gluconeogenesis in Escherichia coli O157:H7

Class: Carbohydrate biosynthesis

Member: Fructose-1,6-bisphosphatase class 1, gene fbp (Z5842), UniProt Q8XCF0, EC 3.1.3.11
  beta-D-fructose 1,6-bisphosphate + H2O = beta-D-fructose 6-phosphate + phosphate [RHEA:11064]
  Cofactors: Mg(2+)
  Location: Cytoplasm
  Evidence for the pathway: by sequence model
Member: Phosphoenolpyruvate carboxykinase (ATP), gene pckA (Z4758), UniProt Q8X733, EC 4.1.1.49
  oxaloacetate + ATP = phosphoenolpyruvate + ADP + CO2 [RHEA:18617]
  Cofactors: Mn(2+)
  Location: Cytoplasm
  Evidence for the pathway: by sequence model
Member: Glucose-6-phosphate isomerase, gene pgi (Z5623), UniProt P0A6T2, EC 5.3.1.9
  alpha-D-glucose 6-phosphate = beta-D-fructose 6-phosphate [RHEA:11816]
  Location: Cytoplasm
  Evidence for the pathway: by sequence model
Member: Triosephosphate isomerase, gene tpiA (Z5464), UniProt P0A860, EC 5.3.1.1
  D-glyceraldehyde 3-phosphate = dihydroxyacetone phosphate [RHEA:18585]
  Location: Cytoplasm
  Evidence for the pathway: by sequence model
